Receptor: SIGLEC10
Organism: Homo sapiens
Protein name: Sialic acid-binding Ig-like lectin 10

Ligands in cell-cell communication lists:
1. CD52 (CAMPATH-1 antigen): listed by CellPhoneDB (via LIANA), CellPhoneDB v5, Cellinker (via LIANA), ConnectomeDB2025, ICELLNET v2, LIANA consensus, LRdb, NicheNet v2, connectomeDB2020; ligand-receptor; plasma membrane ligand; PMID 23685786, 29997173
2. CD24 (Signal transducer CD24): listed by CellTalkDB, ConnectomeDB2025, ICELLNET (via LIANA), ICELLNET v2, LIANA consensus, OmniPath ligrecextra, iTALK; checkpoint; PMID 31367043, 19264983
3. FCAR (Immunoglobulin alpha Fc receptor): listed by Cellinker (via LIANA), NicheNet v2
4. LILRB2 (Leukocyte immunoglobulin-like receptor subfamily B member 2): listed by Cellinker (via LIANA), NicheNet v2
5. LRIT2 (Leucine-rich repeat, immunoglobulin-like domain and transmembrane domain-containing protein 2): listed by Cellinker (via LIANA), NicheNet v2
6. PTPRM (Receptor-type tyrosine-protein phosphatase mu): listed by Cellinker (via LIANA), NicheNet v2
7. SIGLEC15 (Sialic acid-binding Ig-like lectin 15): listed by Cellinker (via LIANA), NicheNet v2
8. SIGLEC7 (Sialic acid-binding Ig-like lectin 7): listed by Cellinker (via LIANA), NicheNet v2
9. SIGLEC8 (Sialic acid-binding Ig-like lectin 8): listed by Cellinker (via LIANA), NicheNet v2
10. SIGLEC9 (Sialic acid-binding Ig-like lectin 9): listed by Cellinker (via LIANA), NicheNet v2
11. ADGRA3 (Adhesion G protein-coupled receptor A3): listed by Cellinker (via LIANA)
12. CD300LB (CMRF35-like molecule 7): listed by Cellinker (via LIANA)
13. CD33 (Myeloid cell surface antigen CD33): listed by Cellinker (via LIANA)
14. CTLA4 (Cytotoxic T-lymphocyte protein 4): listed by Cellinker (via LIANA)
15. HLA-B (HLA class I histocompatibility antigen, B alpha chain): listed by Cellinker (via LIANA)
16. LGALS3BP (Galectin-3-binding protein): listed by ConnectomeDB2025; PMID 25320078
17. PDGFRB (Platelet-derived growth factor receptor beta): listed by Cellinker (via LIANA)
18. PIGR (Polymeric immunoglobulin receptor): listed by Cellinker (via LIANA)
19. PROCR (Endothelial protein C receptor): listed by Cellinker (via LIANA)
20. TNFRSF6B (Tumor necrosis factor receptor superfamily member 6B): listed by Cellinker (via LIANA)